Target: AATK
Organism: Homo sapiens
Identifier: Q6ZMQ8
Protein name: Serine/threonine-protein kinase LMTK1

Regulation collected from pathway and interaction resources:
- FYN (Tyrosine-protein kinase Fyn) acts on AATK [Kinexus, iPTMnet; PMID 18691334]
- hsa-miR-338 targets the mRNA of AATK [ncRDeathDB; PMID 22363537]
- Phosphorylation at Tyr73 by FYN [KEA; PMID 18691334]
- Phosphorylation at Tyr93 by FYN [KEA; PMID 18691334]
- Binding partners, no direction known: PPP1CA [HINT, IntAct, Lit-BM-17; PMID 22321011, 25852190, 28065597]; PPP1CC [HINT, IntAct, Lit-BM-17; PMID 23080069, 25852190, 28065597]

Intercellular roles and location: intracellular, receptor, transmembrane, transmembrane predicted
SignaLink pathways: Receptor tyrosine kinase